dithioholothin (cpd32444) in ModelSEED biochemistry

formula C5H5N2OS2, charge -1, mass 174.235; SMILES NC1=C(S)/C(=C\[S-])NC1=O; InChIKey ZOBRMFOBEGTXDO-OWOJBTEDSA-M

Synonyms: reduced holothin

MetaCyc CPD-18198

Formed in:
- (5E)-3-imino-4-sulfanyl-5-(sulfanylmethylidene)pyrrolidin-2-one <=> H+ + dithioholothin (rxn45457)
Consumed in:
- Acetyl-CoA + dithioholothin => CoA + dithioholomycin (rxn43881)
- O2 + H+ + dithioholothin => H2O2 + 6-amino-4H-[1,2]dithiolo[4,3-b]pyrrol-5-one (rxn47920)